Reaction: 3alpha,7alpha-dihydroxy-5beta-cholestanate:CoA ligase (AMP-forming)
KEGG reaction R08738

[Equation]
3alpha,7alpha-Dihydroxy-5beta-cholestanate + ATP + CoA <=> (25R)-3alpha,7alpha-Dihydroxy-5beta-cholestanoyl-CoA + AMP + Diphosphate

[Compounds]
ATP (C00002, C10H16N5O13P3)
CoA (C00010, C21H36N7O16P3S)
Diphosphate (C00013, H4P2O7)
AMP (C00020, C10H14N5O7P)
3alpha,7alpha-Dihydroxy-5beta-cholestanate (C04554, C27H46O4)
(25R)-3alpha,7alpha-Dihydroxy-5beta-cholestanoyl-CoA (C17345, C48H80N7O19P3S)

[Substrate-product pairs]
CoA / (25R)-3alpha,7alpha-Dihydroxy-5beta-cholestanoyl-CoA (RC00004)
3alpha,7alpha-Dihydroxy-5beta-cholestanate / (25R)-3alpha,7alpha-Dihydroxy-5beta-cholestanoyl-CoA (RC00137)

[Pathways]
Primary bile acid biosynthesis (map00120)
Metabolic pathways (map01100)

[Modules]
Bile acid biosynthesis, cholesterol => cholate/chenodeoxycholate (M00104)

[Enzymes]
cholate---CoA ligase (EC 6.2.1.7)

[Orthologs]
solute carrier family 27 (fatty acid transporter), member 5 (SLC27A5, FATP5, K08748): human SLC27A5
